Organism: Bacillus subtilis subsp. subtilis str. 168
Source: Abasy Atlas
Method: natural decomposition of the regulatory network into locally independent modules

Genes:
- folE2
- new_2477758_2477958_c
- rpmE2: 50S ribosomal protein L31 type B
- rpsN2
- yciB: L,D-transpeptidase YciB
- yciC: metal chaperone YciC
- yczL: hypothetical protein
- yrpE: zinc-binding protein
- znuA
- znuB
- znuC
- zur: zinc-specific metallo-regulatory protein

Regulatory module: Module M19: zinc ion transport
Enriched processes: zinc ion transport (GO:0006829, q = 2.6e-05); 7,8-dihydroneopterin 3'-triphosphate biosynthetic process (GO:0035998, q = 4.1e-02)
